Organism: Escherichia coli str. K-12 substr. MG1655
Source: Abasy Atlas

Repressed targets (3):
- relB (b1564), RelB Qin prophage; antitoxin of the RelE-RelB toxin-antitoxin system and DNA binding transcriptional repressor: strong evidence
- hokD (b1562), Qin prophage; small toxic polypeptide: strong evidence
- relE (b1563), Qin prophage; toxin of the RelE-RelB toxin-antitoxin system and cofactor to enhance the repressor activity of RelB: strong evidence

Regulon: RelB-RelE regulon
